Pathway figure: IDO1-Kynurenine-AhR signaling in TME immunosuppression
Paper: Reimagining IDO pathway inhibition in cancer immunotherapy via downstream focus on the tryptophan-kynurenine-aryl hydrocarbon axis. Brian W. Labadie, et al. Clin Cancer Res. ;25(5):1462-1471. PMC6397695, F2
Automatic matches of the figure's words to Homo sapiens gene names (unchecked): AHR, IFNG, IDO1
Automatic matches of the figure's words to Mus musculus gene names (unchecked): Ahr, Ifng, Ido1

Caption: IDO1-Kynurenine-AhR signaling in TME immunosuppression. A, IDO1 in tumor cells, dendritic cells, and fibroblasts. TDO in hepatocytes are the rate-limiting enzymes in the conversion of tryptophan to Kynurenine and Kynurenine derivatives. Kynurenine binds to and activates the AhR, a ligand-activated transcription factor, in regulatory T cells, NK cells and dendritic cells. B, Activation and nuclear translocation of the AhR () in dendritic cells induces synthesis and release of IL-10 and inhibits IFNβ signaling, () in NK cells induces synthesis and release of IL-10 and IFNγ, and () in Tregs promotes Treg development. C, Tregs and IL-10 promote immunosuppression within the TME, whereas inhibition of IFNβ by AhR releases regulation of immunosuppression from inhibitory IFNβ signaling. In addition, both IL-10 and IFNγ promote IDO1 activity, establishing a positive feedback loop for IDO1-Kynurenine-AhR signaling.
